(R)-pantothenate biosynthesis in Neisseria meningitidis serogroup C / serotype 2a (strain ATCC 700532 / DSM 15464 / FAM18)

Class: Cofactor biosynthesis

Sub-pathway: (R)-pantoate from 3-methyl-2-oxobutanoate
Step 1 of 2: 3-methyl-2-oxobutanoate hydroxymethyltransferase, gene panB (NMC0811), UniProt A1KTB1, EC 2.1.2.11
  (6R)-5,10-methylene-5,6,7,8-tetrahydrofolate + 3-methyl-2-oxobutanoate + H2O = 2-dehydropantoate + (6S)-5,6,7,8-tetrahydrofolate [RHEA:11824]
  Cofactors: Mg(2+)
  Location: Cytoplasm
  Function: Catalyzes the reversible reaction in which hydroxymethyl group from 5,10-methylenetetrahydrofolate is transferred onto alpha-ketoisovalerate to form ketopantoate.
  Evidence for the pathway: by sequence model

Sub-pathway: beta-alanine from L-aspartate
Step 1 of 1: Aspartate 1-decarboxylase, gene panD (NMC1216), UniProt A1KUB3, EC 4.1.1.11
  L-aspartate + H(+) = beta-alanine + CO2 [RHEA:19497]
  Cofactors: pyruvate
  Location: Cytoplasm
  Evidence for the pathway: by sequence model

Sub-pathway: (R)-pantothenate from (R)-pantoate and beta-alanine
Step 1 of 1: Pantothenate synthetase, gene panC (NMC0812), UniProt A1KTB2, EC 6.3.2.1
  (R)-pantoate + beta-alanine + ATP = (R)-pantothenate + AMP + diphosphate + H(+) [RHEA:10912]
  Location: Cytoplasm
  Function: Catalyzes the condensation of pantoate with beta-alanine in an ATP-dependent reaction via a pantoyl-adenylate intermediate.
  Evidence for the pathway: by sequence model
